Reaction: 7-hydroxy-2',4',5'-trimethoxyisoflavone = 9-demethylmunduserone
Mass and charge balanced.
Compounds:
- 7-hydroxy-2',4',5'-trimethoxyisoflavone (MNXM5580; chebi:80369), C18H16O6, charge 0, SMILES COC1=CC(OC)=C(OC)C=C1C1=COC2=CC(O)=CC=C2C1=O
- 9-demethylmunduserone (MNXM6985; metacycM:CPD-9533), C18H16O6, charge 0, SMILES COC1=CC2=C(C=C1OC)[C@@H]1C(=O)C3=C(C=C(O)C=C3)O[C@@H]1CO2

The same reaction in each source database:
- KEGG: 7-Hydroxy-2',4',5'-trimethoxyisoflavone <=> 9-Demethylmunduserone
- MetaCyc: 7-hydroxy-2',4',5'-trimethoxyisoflavone => 9-demethylmunduserone
- ModelSEED: H+ + 7-Hydroxy-2',4',5'-trimethoxyisoflavone = 9-Demethylmunduserone

Names: R07736

Source identifiers: KEGG R07736, MetaCyc RXN-9057, ModelSEED rxn07550
MetaNetX MNXR111329
